gata5 (ZFIN:ZDB-GENE-980526-340)
Organism: Danio rerio
Type: Gene Ontology causal activity model

Annotated activities:
- gata5 has DNA binding [direct assay: PMID 17715064]
- gata5 has DNA-binding transcription factor activity [direct assay: PMID 17715064]
- gata5 acts causally upstream of or within regulation of gene expression [direct assay: PMID 28285006]
- gata5 acts causally upstream of or within endoderm development [mutant phenotype: PMID 10580005]
- gata5 acts causally upstream of or within pancreas development [mutant phenotype: PMID 11092818]
- gata5 acts causally upstream of or within Kupffer's vesicle development [mutant phenotype: PMID 21447552]
- gata5 acts causally upstream of or within cell migration to the midline involved in heart development [mutant phenotype: PMID 23528705]
- gata5 acts causally upstream of or within embryonic heart tube morphogenesis [mutant phenotype: PMID 28180938]
- gata5 acts causally upstream of or within left/right pattern formation [mutant phenotype: PMID 21447552]
- gata5 acts causally upstream of or within liver development [mutant phenotype: PMID 11092818]
- gata5 acts causally upstream of or within thyroid gland development [mutant phenotype: PMID 11092818]
- gata5 acts causally upstream of or within cardiac muscle cell differentiation [mutant phenotype: PMID 28285006]
- gata5 acts causally upstream of or within heart development [mutant phenotype: PMID 15786591]
- gata5 acts causally upstream of or within myeloid cell differentiation [genetic interaction: PMID 19297410]
- gata5 acts causally upstream of or within cardioblast migration to the midline involved in heart field formation [genetic interaction: PMID 19297410]
- gata5 acts causally upstream of or within post-embryonic foregut morphogenesis [mutant phenotype: PMID 12618131]
- gata5 acts causally upstream of or within thymus development [mutant phenotype: PMID 11092818]
- gata5 acts causally upstream of or within heart morphogenesis [genetic interaction: PMID 21715426]
- gata5 acts causally upstream of or within endoderm formation [mutant phenotype: PMID 11092818]
- gata5 acts causally upstream of or within positive regulation of transcription by RNA polymerase II [genetic interaction: PMID 19441085]
- gata5 has protein binding [physical interaction: PMID 16198294]
Other statements:
- gata5 (located in nucleus) [direct assay: PMID 28285006]